Pathway figure: Investigational therapeutics targeting the IL-4/IL-13/STAT-6 pathway for the treatment of asthma
Paper: Investigational therapeutics targeting the IL-4/IL-13/STAT-6 pathway for the treatment of asthma. C. K. Oh, et al. Eur Respir Rev. 2010 Mar;19(115):46-54. PMC9491642, F1
Automatic matches of the figure's words to Homo sapiens gene names (unchecked): STAT6, JAK3, IL13RA1, TYK2, JAK2, AHR

Caption: Schematic diagram of the interleukin (IL)-4/IL-13/signal transducer and activator of transcription factor (STAT)-6 signalling pathways []. Both IL-4 and IL-13 signal via the IL-4Rα, a component of the type I (IL-4Rα and γc) and type II receptors (IL-4Rα and IL-13Rα1). IL-4 signals via both type I and II receptor pathways, whereas IL-13 signals only via the type II IL-4R. IL-13 also binds to the IL-13Rα2 chain, which does not contain a transmembrane-signalling domain and is thought to act as a decoy receptor. γc activates janus kinase (JAK)3, whereas IL-13Rα1 activates tyrosine kinase 2 (TYK2) and JAK2. Activated JAKs then phosphorylate STAT-6. Phosphorylated STAT-6 dimerises, migrates to the nucleus, and binds to the promoters of the IL-4 and IL-13 responsive genes, such as those associated with T-helper type 2 (Th2) cell differentiation, airway inflammation, airway hyperresponsiveness (AHR) and mucus production.
